Organism: Danio rerio (Zebrafish) (Brachydanio rerio)

Sub-pathway: NAD(+) from nicotinamide D-ribonucleotide
Step 1 of 1: Nicotinamide/nicotinic acid mononucleotide adenylyltransferase 2, gene nmnat2, UniProt Q6PC93, EC 2.7.7.1, 2.7.7.18
  beta-nicotinamide D-ribonucleotide + ATP + H(+) <=> diphosphate + NAD(+) [RHEA:21360]
  nicotinate beta-D-ribonucleotide + ATP + H(+) <=> deamido-NAD(+) + diphosphate [RHEA:22860]
  Cofactors: Mg(2+)
  Location: Golgi apparatus membrane; Lipid-anchor. Cytoplasmic vesicle membrane; Lipid-anchor. Cytoplasm. Cell projection, axon
  Function: Nicotinamide/nicotinate-nucleotide adenylyltransferase that acts as an axon maintenance factor. Axon survival factor required for the maintenance of healthy axons: acts by delaying Wallerian axon degeneration, an evolutionarily conserved process that drives the loss of damaged axons. Catalyzes the formation of NAD(+) from nicotinamide mononucleotide (NMN) and ATP. Can also use the deamidated form; nicotinic acid mononucleotide (NaMN) as substrate but with a lower efficiency. Also catalyzes the reverse reaction, i.e. the pyrophosphorolytic cleavage of NAD(+). For the pyrophosphorolytic activity prefers NAD(+), NADH and NaAD as substrates and degrades nicotinic acid adenine dinucleotide phosphate (NHD) less effectively. Also acts as an activator of ADP-ribosylation by supporting the catalytic activity of PARP16 and promoting mono-ADP-ribosylation of ribosomes by PARP16. May be involved in the maintenance of axonal integrity (By similarity).
  Evidence for the pathway: by similarity

Sub-pathway: nicotinate D-ribonucleotide from nicotinate
Step 1 of 1: Nicotinate phosphoribosyltransferase, gene naprt, UniProt Q6P3H4, EC 6.3.4.21
  5-phospho-alpha-D-ribose 1-diphosphate + nicotinate + ATP + H2O = nicotinate beta-D-ribonucleotide + ADP + phosphate + diphosphate [RHEA:36163]
  Cofactors: Mg(2+), Mn(2+)
  Location: Cytoplasm, cytosol
  Evidence for the pathway: by similarity

Sub-pathway: deamido-NAD(+) from nicotinate D-ribonucleotide
Step 1 of 1: Nicotinamide/nicotinic acid mononucleotide adenylyltransferase 2, gene nmnat2, UniProt Q6PC93, EC 2.7.7.1, 2.7.7.18
  beta-nicotinamide D-ribonucleotide + ATP + H(+) <=> diphosphate + NAD(+) [RHEA:21360]
  nicotinate beta-D-ribonucleotide + ATP + H(+) <=> deamido-NAD(+) + diphosphate [RHEA:22860]
  Cofactors: Mg(2+)
  Location: Golgi apparatus membrane; Lipid-anchor. Cytoplasmic vesicle membrane; Lipid-anchor. Cytoplasm. Cell projection, axon
  Evidence for the pathway: by similarity

Sub-pathway: quinolinate from L-kynurenine
Step 1 of 3: Kynurenine 3-monooxygenase, gene kmo, UniProt Q1RLY6, EC 1.14.13.9
  L-kynurenine + NADPH + O2 + H(+) = 3-hydroxy-L-kynurenine + NADP(+) + H2O [RHEA:20545]
  Cofactors: FAD
  Location: Mitochondrion outer membrane; Multi-pass membrane protein
  Function: Catalyzes the hydroxylation of L-kynurenine (L-Kyn) to form 3-hydroxy-L-kynurenine (L-3OHKyn). Required for synthesis of quinolinic acid.
  Evidence for the pathway: by sequence model
Step 3 of 3: 3-hydroxyanthranilate 3,4-dioxygenase, gene haao, UniProt Q5U3F8, EC 1.13.11.6
  3-hydroxyanthranilate + O2 = (2Z,4Z)-2-amino-3-carboxymuconate 6-semialdehyde [RHEA:17953]
  Cofactors: Fe(2+)
  Location: Cytoplasm, cytosol
  Function: Catalyzes the oxidative ring opening of 3-hydroxyanthranilate to 2-amino-3-carboxymuconate semialdehyde, which spontaneously cyclizes to quinolinate.
  Evidence for the pathway: by sequence model

Pathway: NAD(+) biosynthesis (cofactor biosynthesis) in Danio rerio (Zebrafish) (Brachydanio rerio).
